Curated chemical-gene interactions, Comparative Toxicogenomics Database
Organism: Rattus norvegicus

The compound results in increased activity of protein:
- Htr4 (PMID 8577400)

Effects on cell and tissue processes:
- the compound results in decreased inhibitory postsynaptic potential, in CA1 Region, Hippocampal, Neurons (PMID 8577400)

Compound: zacopride (MeSH C055971)
